Pathway: glycolate biosynthesis
Organism: Pseudomonas aeruginosa (strain ATCC 15692 / DSM 22644 / CIP 104116 / JCM 14847 / LMG 12228 / 1C / PRS 101 / PAO1)

Class: Organic acid metabolism

Sub-pathway: glycolate from 2-phosphoglycolate
Step 1 of 1: Phosphoglycolate phosphatase 1, gene gph1 (PA0608), UniProt Q9S586, EC 3.1.3.18
  2-phosphoglycolate + H2O = glycolate + phosphate [RHEA:14369]
  Cofactors: Mg(2+)
  Function: Specifically catalyzes the dephosphorylation of 2-phosphoglycolate. Is involved in the dissimilation of the intracellular 2-phosphoglycolate formed during the DNA repair of 3'-phosphoglycolate ends, a major class of DNA lesions induced by oxidative stress.
  Evidence for the pathway: by sequence model
